A compound

Properties:
Formula: C3H4Cl2
Exact mass: 109.9690
Mol weight: 110.97

Classification:
Pesticides > Pesticides > Insecticides > Nematicides

The compound described above: 1,3-Dichloropropene
KEGG compound C18627
Also called: D-D 92

Cross-references:
CAS: 542-75-6
PubChem: 124489301
ChEBI: 18624
